Category: Mucous cells
Organism: Homo sapiens
Source: UniProt tissue, tissue

Members (3):
1. AGR3, GALNT4, PGLYRP4